Graphical representation of the model NF-signalling network detailed in
A systematic survey of the response of a model NF- signalling pathway to  stimulation. Yunjiao Wang, et al. J Theor Biol. 2012 Mar 21;297-318(2-12):137-147. PMC3315024, F1

A graphical representation of the model NF-signalling network detailed in . Here ovals represent proteins and the two rounded rectangles represent messenger RNAs whose production is regulated by NF-.

Automatic matches of the figure's words to Homo sapiens gene names (unchecked): TNF, NFKB1, REL, RELA, NFKB2, RELB, CHUK, NFKBIA, IKBKB, IKBKG, TNFAIP3
